Organism: Saccharomyces cerevisiae S288C
Location: Membrane; Multi-pass membrane protein
General function: Involved in transmembrane transport

Protein: Uncharacterized transporter YBR180W (DTR1, YBR180W, UniProt P38125)